RHEA:55412: GDP-polyphosphate phosphotransferase

Enzyme classification: EC 2.7.4.34, GDP-polyphosphate phosphotransferase
Equation: [phosphate](n) + GTP = [phosphate](n+1) + GDP
Participants:
- [phosphate](n): POLYMER:9859; formula HO(O3P)n, charge (-1)(-1)n; polymer of CHEBI:16838
- GTP [GTP(4−)]: CHEBI:37565; formula C10H12N5O14P3, charge -4; SMILES Nc1nc2c(ncn2[C@@H]2O[C@H](COP(=O)([O-])OP(=O)([O-])OP(=O)([O-])[O-])[C@@H](O)[C@H]2O)c(=O)[nH]1
- [phosphate](n+1): POLYMER:14280; formula HO(O3P)n+1, charge (-1)(-1)n+1; polymer of CHEBI:16838
- GDP [GDP(3−)]: CHEBI:58189; formula C10H12N5O11P2, charge -3; SMILES Nc1nc2c(ncn2[C@@H]2O[C@H](COP(=O)([O-])OP(=O)([O-])[O-])[C@@H](O)[C@H]2O)c(=O)[nH]1
Status: approved, chemically balanced.

Enzymes curated in Swiss-Prot (11 proteins, 6 organisms):
- Corynebacterium glutamicum (strain ATCC 13032 / DSM 20300 / JCM 1318 / BCRC 11384 / CCUG 27702 / LMG 3730 / NBRC 12168 / NCIMB 10025 / NRRL B-2784 / 534): ppk2B, Polyphosphate kinase PPK2B (Q8NM65; physiological direction left-to-right; experimental; PMID:17545325); pkk2A, Putative GDP-polyphosphate phosphotransferase PKK2A (Q8NRX4; by similarity)
- Mycobacterium tuberculosis (strain ATCC 25618 / H37Rv): ppk2, GDP-polyphosphate phosphotransferase (O05877; physiological direction right-to-left; experimental; PMID:19843229)
- Mycolicibacterium smegmatis (strain ATCC 700084 / mc(2)155) (Mycobacterium smegmatis): MSMEG_0891, GDP-polyphosphate phosphotransferase (A0QQV6; physiological direction right-to-left; experimental; PMID:19843229)
- Pseudomonas aeruginosa (strain ATCC 15692 / DSM 22644 / CIP 104116 / JCM 14847 / LMG 12228 / 1C / PRS 101 / PAO1): ppk2, GDP-polyphosphate phosphotransferase (Q9I6Z1; physiological direction right-to-left; experimental; PMID:12482933, PMID:12486232)
- Rhizobium meliloti (strain 1021) (Ensifer meliloti) (Sinorhizobium meliloti): R00507, ADP-polyphosphate phosphotransferase 1 (Q92SA6; physiological direction right-to-left; experimental; PMID:19001261); RA0354, ADP-polyphosphate phosphotransferase 3 (Q92ZU4; physiological direction right-to-left; experimental; PMID:19001261); RA0092, ADP-polyphosphate phosphotransferase 2 (Q930V2; physiological direction right-to-left; experimental; PMID:19001261)
- Ruegeria pomeroyi (strain ATCC 700808 / DSM 15171 / DSS-3) (Silicibacter pomeroyi): SPO1727, NDP-polyphosphate phosphotransferase 3 (Q5LSN8; experimental; PMID:24930102); ppk2, NDP-polyphosphate phosphotransferase 2 (Q5LU04; experimental; PMID:24930102); SPO0224, NDP-polyphosphate phosphotransferase 1 (Q5LX16; experimental; PMID:24930102)

Literature: PMID:17545325, PMID:12482933, PMID:24930102, PMID:19843229, PMID:12486232
